Organism: Homo sapiens
Source: DisGeNet, disease

Members (5):
KRT25, KRT71, KRT74, LIPH, LPAR6

Category: Woolly hair, congenital